Organism: Rhodobacter sphaeroides 2.4.1
Source: RegPrecise 3
Regulator type: Transcription factor
Size: 8 genes in 1 operons
Method: comparative genomics reconstruction; positions are relative to the first gene's start codon

Regulated operons:
- tauK-tauM-tauL-tauX-tauY-xsc-tauZ-pta. Site: CTGGACCTAC-(12)-CTGGACATAT at -55 (score 8.1). Genes: tauK (RSP_4016): TRAP-type taurine transporter, periplasmatic component; tauM (RSP_4015): TRAP-type taurine transporter, small permease component; tauL (RSP_4014): TRAP-type taurine transporter, large permease component; tauX (RSP_4013): Putative small subunit of taurine dehydrogenase; tauY (RSP_4012): Taurine dehydrogenase, large subunit; xsc (RSP_4011): Sulfoacetaldehyde acetyltransferase (EC 2.3.3.15); tauZ (RSP_4010): Probable sulfate exporter tauZ; pta (RSP_4009): Phosphate acetyltransferase (EC 2.3.1.8).

Regulon: TauR regulon
Biological process: Taurine utilization
Effector: Taurine
Regulator family: GntR/MocR
Regulator locus tag: RSP_4017
Regulog: TauR - Rhodobacterales
